TRNA-queuosine biosynthesis in Vibrio cholerae serotype O1 (strain ATCC 39541 / Classical Ogawa 395 / O395)

Class: tRNA modification

Member: S-adenosylmethionine:tRNA ribosyltransferase-isomerase, gene queA (VC0395_A0269), UniProt A5F3H1, EC 2.4.99.17
  7-aminomethyl-7-carbaguanosine(34) in tRNA + S-adenosyl-L-methionine = epoxyqueuosine(34) in tRNA + adenine + L-methionine + 2 H(+) [RHEA:32155]
  Location: Cytoplasm
  Function: Transfers and isomerizes the ribose moiety from AdoMet to the 7-aminomethyl group of 7-deazaguanine (preQ1-tRNA) to give epoxyqueuosine (oQ-tRNA).
  Evidence for the pathway: by sequence model
Member: Queuine tRNA-ribosyltransferase, gene tgt (VC0395_A0270), UniProt A5F3H2, EC 2.4.2.29
  7-aminomethyl-7-carbaguanine + guanosine(34) in tRNA = 7-aminomethyl-7-carbaguanosine(34) in tRNA + guanine [RHEA:24104]
  Cofactors: Zn(2+)
  Evidence for the pathway: by sequence model
